Pathway figure: Schematic diagram describing the role of P4HB in the mechanism
Paper: Extracellular vesicles derived from oesophageal cancer containing P4HB promote muscle wasting via regulating PHGDH/Bcl‐2/caspase‐3 pathway. Xiaohan Gao, et al. J Extracell Vesicles. 2021 Mar;10(5):e12060. PMC7944388, F7
Possible Homo sapiens genes, matched automatically to the figure's text: P4HB, PHGDH, BCL2

Caption: Schematic diagram describing the role of P4HB in the mechanism. Schematic diagram of the mechanism for EVs containing P4HB promoting ESCC‐associated muscle wasting by regulating PHGDH/Bcl‐2/caspase‐3 pathway
